Mitochondrial intermembrane space
Mus musculus, MitoCarta3.0 (Rath et al. 2021, PMID:33174596)

Parent terms: is a MitoCarta3.0 mitochondrial proteome

Members (53):
- Stard7 (StAR related lipid transfer domain containing 7)
- Pank2 (pantothenate kinase 2)
- Cmc1 (C-X9-C motif containing 1)
- Atp23 (ATP23 metallopeptidase and ATP synthase assembly factor homolog)
- Suox (sulfite oxidase)
- Cat (catalase)
- Cox17 (cytochrome c oxidase assembly protein 17, copper chaperone)
- Prelid3a (PRELI domain containing 3A)
- Chchd2 (coiled-coil-helix-coiled-coil-helix domain containing 2)
- Cycs (cytochrome c, somatic)
- Snap29 (synaptosomal-associated protein 29)
- Diablo (diablo, IAP-binding mitochondrial protein)
- Cmc2 (C-X9-C motif containing 2)
- Sod1 (superoxide dismutase 1, soluble)
- Ndufaf8 (NADH:ubiquinone oxidoreductase complex assembly factor 8)
- Endog (endonuclease G)
- Chchd10 (coiled-coil-helix-coiled-coil-helix domain containing 10)
- Hebp1 (heme binding protein 1)
- Gfer (growth factor, augmenter of liver regeneration)
- Fasn (fatty acid synthase)
- Prelid1 (PRELI domain containing 1)
- Cyct (cytochrome c, testis)
- Coa7 (cytochrome c oxidase assembly factor 7)
- Ak2 (adenylate kinase 2)
- Coa5 (cytochrome C oxidase assembly factor 5)
- Chchd5 (coiled-coil-helix-coiled-coil-helix domain containing 5)
- Coa6 (cytochrome c oxidase assembly factor 6)
- Hccs (holocytochrome c synthetase)
- Coa4 (cytochrome c oxidase assembly factor 4)
- Casp3 (caspase 3)
- Clpb (ClpB caseinolytic peptidase B)
- Timm8a2 (translocase of inner mitochondrial membrane 8A2)
- Prdx4 (peroxiredoxin 4)
- Fbxl4 (F-box and leucine-rich repeat protein 4)
- Golph3 (golgi phosphoprotein 3)
- Nbr1 (NBR1, autophagy cargo receptor)
- Cep89 (centrosomal protein 89)
- Pnpt1 (polyribonucleotide nucleotidyltransferase 1)
- Prelid2 (PRELI domain containing 2)
- Triap1 (TP53 regulated inhibitor of apoptosis 1)
- Uqcc4 (ubiquinol-cytochrome c reductase complex assembly factor 4)
- Chchd4 (coiled-coil-helix-coiled-coil-helix domain containing 4)
- Tafazzin (tafazzin, phospholipid-lysophospholipid transacylase)
- Acp6 (acid phosphatase 6, lysophosphatidic)
- Timcc (TIM double twin CX3C motif chaperone)
- Fkbp10 (FK506 binding protein 10)
- Cox19 (cytochrome c oxidase assembly protein 19)
- Arl2 (ADP-ribosylation factor-like 2)
- Casp9 (caspase 9)
- Mix23 (mitochondrial matrix import factor 23)
- Chchd7 (coiled-coil-helix-coiled-coil-helix domain containing 7)
- Prelid3b (PRELI domain containing 3B)
- Lactb (lactamase, beta)
